Reaction: S-adenosyl-L-homocysteine + Pseudocodamine = (S)-S-adenosyl-L-methionine + (R,S)-Isoorientaline
Not balanced or not checked.
Compounds:
- S-adenosyl-L-homocysteine (MNXM1102167; chebi:57856), C14H20N6O5S, charge 0, SMILES NC1=NC=NC2=C1N=CN2[C@@H]1O[C@H](CSCC[C@H]([NH3+])C(=O)[O-])[C@@H](O)[C@H]1O
- Pseudocodamine (MNXM168934; sabiorkM:27940)
- (S)-S-adenosyl-L-methionine (MNXM1363766; chebi:142094), C15H23N6O5S, charge 1, SMILES C[S@@+](CC[C@H]([NH3+])C(=O)[O-])C[C@H]1O[C@@H](N2C=NC3=C2N=CN=C3N)[C@H](O)[C@@H]1O
- (R,S)-Isoorientaline (MNXM163997; sabiorkM:27934)

The same reaction in each source database:
- SABIO-RK: S-Adenosyl-L-methionine + (R,S)-Isoorientaline = S-Adenosyl-L-homocysteine + Pseudocodamine

Names: (RS)-norcoclaurine 6-O-methyltransferase
EC numbers: 2.1.1.128 ((RS)-norcoclaurine 6-O-methyltransferase)
Source identifiers: SABIO-RK 12717
MetaNetX MNXR131465
